MNXR177778: protochlorophyllide photooxidoreductase

Reaction: chlorophyllide a + NADP(+) = monovinyl protochlorophyllide a + NADPH
Not balanced or not checked.
Compounds:
- chlorophyllide a (MNXM1108183; chebi:16900), C35H34MgN4O5, charge 0, SMILES C=CC1=C2C=C3C(C)=C(CC)C4=[N+]3[Mg-2]35N2C(=C1C)C=C1[C@@H](C)[C@H](CCC(=O)O)C(=[N+]13)C1=C2C(=C(C)C(=C4)N25)C(=O)[C@@H]1C(=O)OC
- NADP(+) (MNXM5; chebi:58349), C21H25N7O17P3, charge -3, SMILES NC(=O)C1=CC=C[N+]([C@@H]2O[C@H](COP(=O)([O-])OP(=O)([O-])OC[C@H]3O[C@@H](N4C=NC5=C4N=CN=C5N)[C@H](OP(=O)([O-])[O-])[C@@H]3O)[C@@H](O)[C@H]2O)=C1
- monovinyl protochlorophyllide a (MNXM158130; chebi:25415)
- NADPH (MNXM738702; chebi:57783), C21H26N7O17P3, charge -4, SMILES NC(=O)C1=CN([C@@H]2O[C@H](COP(=O)([O-])OP(=O)([O-])OC[C@H]3O[C@@H](N4C=NC5=C4N=CN=C5N)[C@H](OP(=O)([O-])[O-])[C@@H]3O)[C@@H](O)[C@H]2O)C=CC1
EC numbers: 1.3.1.33 (protochlorophyllide reductase)

The same reaction in each source database:
- ModelSEED rxn26498 (protochlorophyllide photooxidoreductase; NADPH-protochlorophyllide oxidoreductase; NADPH-protochlorophyllide reductase; NADPH2-protochlorophyllide oxidoreductase; RXN1F-10.c; chlorophyllide-a:NADP+ 7,8-oxidoreductase; protochlorophyllide oxidoreductase; protochlorophyllide reductase): NADP + Chlorophyllide = NADPH + H+ + monovinyl protochlorophyllide a
- ModelSEED rxn28799 (RXN1F-10.d; NADPH-protochlorophyllide oxidoreductase; NADPH-protochlorophyllide reductase; NADPH2-protochlorophyllide oxidoreductase; chlorophyllide-a:NADP+ 7,8-oxidoreductase; protochlorophyllide oxidoreductase; protochlorophyllide photooxidoreductase; protochlorophyllide reductase): NADP + Chlorophyllide = NADPH + H+ + monovinyl protochlorophyllide a
